Organic Chemicals
Mus musculus, Comparative Toxicogenomics Database, MeSH D009930

Organic Chemicals results in increased expression of mRNA:
- Cyp1a1 (PMID 30611761)

Organic Chemicals results in increased expression of protein:
- Il17a (PMID 30611761)

Interactions in context:
- [Organic Chemicals co-treated with Lipopolysaccharides] results in increased expression of GADD45 mRNA (PMID 32339640)
- [Organic Chemicals co-treated with Lipopolysaccharides] results in increased expression of HMOX1 mRNA (PMID 32339640)
- [Organic Chemicals co-treated with Lipopolysaccharides] results in increased expression of IL1B mRNA (PMID 32339640)
- [Organic Chemicals co-treated with Lipopolysaccharides] results in increased expression of NOS2 mRNA (PMID 32339640)
- [Organic Chemicals co-treated with Lipopolysaccharides] affects the expression of TNF mRNA (PMID 32339640)

Effects on cell and tissue processes:
- Organic Chemicals results in increased positive regulation of CD4-positive, alpha-beta T cell proliferation, in T-Lymphocytes, Helper-Inducer, Cells, Cultured (PMID 30611761)
- Organic Chemicals results in increased positive regulation of cell population proliferation, in T-Lymphocytes, Helper-Inducer, Cells, Cultured (PMID 30611761)
- Organic Chemicals results in increased positive regulation of T-helper 17 cell lineage commitment, in T-Lymphocytes, Helper-Inducer, Cells, Cultured (PMID 30611761)
